Organism: Arabidopsis thaliana
Source: ATRM (Arabidopsis Transcriptional Regulatory Map)

Activated targets (2):
- IND (AT4G00120), basic helix-loop-helix (bHLH) DNA-binding superfamily protein: PMID 19478073, 20409275
- ALC (AT5G67110), basic helix-loop-helix (bHLH) DNA-binding superfamily protein: PMID 20409275

Regulon: SHP1 regulon
Regulator gene: AT3G58780, K-box region and MADS-box transcription factor family protein
